# hb:hp
Type: complex
Organism: Homo sapiens
Identifier: SIGNOR-C149
Members: HP, Hemoglobin

Curated causal relations that act on it:
1. CD163 (Scavenger receptor cysteine-rich type 1 protein M130) destabilizes hb:hp (complex) by binding.
  Evidence (PMID 11854029; Homo sapiens): CD163 was identified as the endocytic receptor binding hemoglobin (Hb) in complex with the plasma protein haptoglobin (Hp). This specific receptor-ligand interaction leading to removal from plasma of the Hp-Hb complex-but not free Hp or Hb-now explains the depletion of circulating Hp in individuals with increased intravascular hemolysis.
2. HP (Haptoglobin) is a component of hb:hp (complex).
  Evidence (PMID 11854029; Homo sapiens): CD163 was identified as the endocytic receptor binding hemoglobin (Hb) in complex with the plasma protein haptoglobin (Hp). This specific receptor-ligand interaction leading to removal from plasma of the Hp-Hb complex-but not free Hp or Hb-now explains the depletion of circulating Hp in individuals with increased intravascular hemolysis.
3. Hemoglobin (complex: HBB, HBA1) is a component of hb:hp (complex).
  Evidence (PMID 11854029; Homo sapiens): CD163 was identified as the endocytic receptor binding hemoglobin (Hb) in complex with the plasma protein haptoglobin (Hp). This specific receptor-ligand interaction leading to removal from plasma of the Hp-Hb complex-but not free Hp or Hb-now explains the depletion of circulating Hp in individuals with increased intravascular hemolysis.